myrrh resin
organism not stated, Comparative Toxicogenomics Database, MeSH C587573

Interactions in context:
- [myrrh resin results in increased abundance of gamma-sitosterol] which binds to AKT1 protein (PMID 35317323)
- [myrrh resin results in increased abundance of Quercetin] which binds to AKT1 protein (PMID 35317323)
- [myrrh resin results in increased abundance of Stigmasterol] which binds to AKT1 protein (PMID 35317323)
- [myrrh resin results in increased abundance of gamma-sitosterol] which binds to EGFR protein (PMID 35317323)
- [myrrh resin results in increased abundance of Quercetin] which binds to EGFR protein (PMID 35317323)
- [myrrh resin results in increased abundance of Stigmasterol] which binds to EGFR protein (PMID 35317323)
- [myrrh resin results in increased abundance of gamma-sitosterol] which binds to VEGFA protein (PMID 35317323)
- [myrrh resin results in increased abundance of Quercetin] which binds to VEGFA protein (PMID 35317323)
- [myrrh resin results in increased abundance of Stigmasterol] which binds to VEGFA protein (PMID 35317323)
